Regulon: HrcA regulon
Species: Thermotoga naphthophila RKU-10
Database: RegPrecise 3
Biological process: Heat shock response
Effector: Heat shock
Regulator family: HrcA
Regulator locus tag: Tnap_0076
Regulog: HrcA - Thermotogales
Regulator type: Transcription factor
Regulation mode: repressor
Size: 10 genes in 5 operons
Method: comparative genomics reconstruction; positions are relative to the first gene's start codon

Regulated operons:
Operon TM0370-TM0369
  Site: TTATCAAACGAAAAAAATGATTGCTAA at -49 (score 6.4)
  TM0370 (Tnap_0165): Predicted RecA-like ATPase, COG0467
  TM0369 (Tnap_0164): Conserved hypothetical protein
Operon dnaK-hsp20
  Site: TTATCATTCAAAAGTTTCATTTGCTAT at -179 (score 5.9)
  dnaK (Tnap_0168): Chaperone Hsp70
  hsp20 (Tnap_0169): Chaperone Hsp20
Operon groS-groL
  Site: TTAGCAGTCAGACGATGAGAGTGCTAA at -48 (score 6.1)
  groS (Tnap_0286): GroES chaperonin
  groL (Tnap_0287): GroEL chaperonin
Operon hrcA-grpE-dnaJ
  Site: TTAGCACTCAAAAGAAGGGAGTGCTAA at -30 (score 6.5)
  hrcA (Tnap_0076): Heat shock response regulator, HrcA family
  grpE (Tnap_0077): Heat shock protein
  dnaJ (Tnap_0078): Chaperone Hsp40
Operon clpA
  Site: TTATCAAACGTAATATTTGAGTGCTAA at -51 (score 6.6)
  clpA (Tnap_0054): Chaperone protein
